Causal activity model. Organism: Saccharomyces cerevisiae S288C.

1. structural constituent of ribosome, enabled by RPS12 [direct assay: PMID 3533916]
   occurs in: cytosolic small ribosomal subunit [PMID 3533916]
   part of: maturation of SSU-rRNA (part of ribosomal small subunit assembly (part of maintenance of translational fidelity)) [PMID 32408794]

2. structural constituent of ribosome, enabled by RPS31 [curator inference: PMID 18782943, PMID 385049]
   occurs in: cytosolic small ribosomal subunit [PMID 18782943, PMID 385049]
   part of: ribosomal small subunit assembly (part of maintenance of translational fidelity) [PMID 9830035]

Gene products: RPS12, RPS31

Model: Rps12p and Rps31p in ribosome assembly and function